Kif2c (MGI:MGI:1921054)
Organism: Mus musculus
Type: Gene Ontology causal activity model

Other statements:
- Kif2c (located in chromosome, centromeric region (part of spermatocyte)) [direct assay: PMID 19283064]